MNXR162713: Sphingomyelin synthase

Reaction: N-(octadecanoyl)-sphing-4-enine (MNXM1092733) + Phosphatidyl choline(plasmodium,C16:0,C18:0) (MNXM1093826) = Diacylglycerol(plasmodium,C16:0,C18:0) (MNXM1092764) + N-(octadecanoyl)-sphing-4-enine-1-phosphocholine (MNXM1094129)
Not balanced or not checked.
Compounds:
- N-(octadecanoyl)-sphing-4-enine (MNXM1092733; biggM:crm_pf_18_1_18_0)
- Phosphatidyl choline(plasmodium,C16:0,C18:0) (MNXM1093826; biggM:pchol_pf_16_0_18_0)
- Diacylglycerol(plasmodium,C16:0,C18:0) (MNXM1092764; biggM:dag_pf_16_0_18_0)
- N-(octadecanoyl)-sphing-4-enine-1-phosphocholine (MNXM1094129; biggM:sphymyln_pf_18_1_18_0)

The same reaction in each source database:
- BiGG SMSg_18_1_18_0_pchol_16_0_18_0 (Sphingomyelin synthase): N-(octadecanoyl)-sphing-4-enine-1-phosphocholine + Diacylglycerol(plasmodium,C16:0,C18:0) = Phosphatidyl choline(plasmodium,C16:0,C18:0) + N-(octadecanoyl)-sphing-4-enine
